Glycosylphosphatidylinositol-anchor biosynthesis in Caenorhabditis elegans

Class: Glycolipid biosynthesis

Member: Putative GPI-anchor transamidase, gene pigk-1, UniProt P49048, EC 3.-.-.-
  Function: Mediates GPI anchoring in the endoplasmic reticulum, by replacing a protein's C-terminal GPI attachment signal peptide with a pre-assembled GPI. During this transamidation reaction, the GPI transamidase forms a carbonyl intermediate with the substrate protein (By similarity).
Member: GPI mannosyltransferase pigv-1, gene pigv-1, UniProt O02164, EC 2.4.1.-
  Location: Endoplasmic reticulum membrane; Multi-pass membrane protein
  Function: Alpha-1,6-mannosyltransferase involved in glycosylphosphatidylinositol-anchor biosynthesis (By similarity). Transfers the second mannose to the glycosylphosphatidylinositol during GPI precursor assembly (By similarity). Required for maintenance of epithelial integrity during embryogenesis (PubMed:25807459).
  Evidence for the pathway: by similarity
